DLL4 (Homo sapiens): relations recorded in Comparative Toxicogenomics Database
Pathway Commons computed the links between genes from records about chemicals. Many just mean that two genes share a chemical or a treatment in the cited papers.

DLL4 changes the state of PTK2 [PMID 27334972].
DLL4 controls expression of BAX [PMID 27334972]; BCL2 [PMID 27334972]; MMP2 [PMID 30130526]; MMP9 [PMID 30130526].
DLL4 is affected by (-)-epigallocatechin 3-gallate [PMID 22079256]; 3,3',5,5'-tetrabromobisphenol A [PMID 33476716, 35230478]; 4,4'-sulfonyldiphenol [PMID 33476716]; Arsenic Trioxide [PMID 25088040]; Docetaxel [PMID 27334972]; Licochalcone B [PMID 33647349]; N(alpha)-methyl-L-tryptophan [PMID 31054353]; Resveratrol [PMID 23557933]; S-(1,2-dichlorovinyl)-L-cysteine [PMID 35811015]; acrylamide [PMID 32763439]; aflatoxin B1 [PMID 30157460]; aristolochic acid A [PMID 33212167]; arsenite(3-) [PMID 23974009]; benzo[a]pyrene [PMID 30157460]; benzo[e]pyrene [PMID 30157460]; bisphenol A [PMID 29438945, 33476716, 37894381]; bisphenol F [PMID 33476716]; cadmium atom [PMID 35301059]; deguelin [PMID 33512557]; dioxygen [PMID 26516004]; leflunomide [PMID 28988120]; lipopolysaccharide [PMID 35811015]; methapyrilene [PMID 30157460]; methylisothiazolinone [PMID 31629900]; mono(2-ethylhexyl) phthalate [PMID 36988346, 38042133].
DLL4 is affected by mono(5-carboxy-2-ethylpentyl) phthalate [PMID 38042133]; octadecanoic acid [PMID 32347412]; picoxystrobin [PMID 33512557]; potassium chromate [PMID 22079256]; propranolol [PMID 30130526]; pyrimidifen [PMID 33512557]; rotenone [PMID 33512557]; silicon dioxide [PMID 23806026]; urethane [PMID 28818685].